EC 5.1.1.18: serine racemase (BRENDA) (part 6 of 6)
Reaction: L-serine = D-serine

Protein in Caenorhabditis elegans N2: serr-1 (Q93968) [Katane 2016]
Natural substrates and products in Caenorhabditis elegans N2: the enzyme does not appear to metabolize D- and L-Ser in vivo [Katane 2016]
Substrates and products in Caenorhabditis elegans N2: L-alanine <=> D-alanine (very low activity) [Katane 2016]; L-aspartate <=> D-aspartate (low activity) [Katane 2016]; L-serine <=> D-serine [Katane 2016]; the recombinant enzyme T01H8.2 expressed in Escherichia coli exhibits Ser racemase activity in addition to low, but detectable, Asp and Ala racemase activities in vitro. T01H8.2 shows dehydratase activity toward several hydroxyamino acids in addition to racemase activity. The enzyme does not appear to metabolize D- and L-Ser in vivo. Substrate specificity, overview. No activity on L-Glu [Katane 2016]

Protein in Enterococcus gallinarum: vancomycin-resistant [Arias 1999]
Cofactors in Enterococcus gallinarum: pyridoxal 5'-phosphate [Arias 1999]
Inhibitors (-) in Enterococcus gallinarum: D-cycloserine (2 mM, 64% inhibition) [Arias 1999]
Localisation in Enterococcus gallinarum: membrane [Arias 1999]

Protein in Ambystoma tigrinum: salamander [Stevens 2003]
Natural substrates and products in Ambystoma tigrinum: enzyme product may serve as a ligand for setting the sensitivity of N-methyl-D-aspartate receptors under physiological conditions [Stevens 2003]
Source tissue in Ambystoma tigrinum: retina (Müller cells and astrocytes in retina) [Stevens 2003]

Protein in Mus musculus C57/BL6J: C57BL/6J mice [Dun 2007b]
Natural substrates and products in Mus musculus C57/BL6J: L-serine -> D-serine (developmental regulation of enzyme expression in neuronal ganglion cells of the retina, overview, D-serine is the endogenous ligand for the glycine modulatory binding site of the NMDA receptor) [Dun 2007b]
Substrates and products in Mus musculus C57/BL6J: L-serine -> D-serine [Dun 2007b]

Protein in Mus musculus C57BL/6JJcl: and strain DBA/2JJcl [Labrie 2009]
Natural substrates and products in Mus musculus C57BL/6JJcl: L-serine -> D-serine (product: D-serine is an important modulator of the N-methyl-D-aspartate receptor function) [Labrie 2009]
Substrates and products in Mus musculus C57BL/6JJcl: L-serine -> D-serine [Labrie 2009]

Protein in Clostridioides difficile UK1: i.e. Peptoclostridium difficile [Shrestha 2017]
Natural substrates and products in Clostridioides difficile UK1: L-serine <=> D-serine [Shrestha 2017]
Substrates and products in Clostridioides difficile UK1: L-serine <=> D-serine (alanine racemase 2, Alr2, converts L-serine to an approximately equal amount of D-serine. When tested with D-serine, Alr2 does not convert as much, and nearly 75% of the D-serine remains in the D-form) [Shrestha 2017]

Protein in Roseobacter litoralis ATCC 49566 / DSM 6996 / JCM 21268 / NBRC 15278 / OCh 149: RLO149_c015450 (F7ZG00) [Kubota 2016]
Natural substrates and products in Roseobacter litoralis ATCC 49566 / DSM 6996 / JCM 21268 / NBRC 15278 / OCh 149: L-serine <=> D-serine [Kubota 2016]
Substrates and products in Roseobacter litoralis ATCC 49566 / DSM 6996 / JCM 21268 / NBRC 15278 / OCh 149: the recombinant enzyme RiSR exhibits both racemization and dehydration activities exclusively towards serine. The catalytic efficiency for L-serine racemization of RiSR is 34fold higher than that of L-serine dehydration. RiSR primarily catalyses serine racemization rather than dehydration. The kcat/Km ratios of D-/L-serine and the racemization/dehydration ratio for RiSR are 0.95/1.01 and 34.4/38.3, respectively [Kubota 2016]

Protein in Mus musculus C57BL/6: studied in [Wolosker 2012, Inoue 2014]
Natural substrates and products in Mus musculus C57BL/6: L-serine -> D-serine [Wolosker 2012]

Protein in Enterococcus gallinarum BM4174: vancomycin-resistant [Arias 1999]

References:
[Arias 1999] Arias, C.A.; Martin-Martinez, M.; Blundell, T.L.; Arthur, M.; Courvalin, P.; Reynolds, P.E. Characterization and modelling of VanT: a novel, membrane-bound, serine racemase from vancomycin-resistant Enterococcus gallinarum BM4174 (1999), Mol. Microbiol., 31, 1653-1664.
[Stevens 2003] Stevens, E.R.; Esguerra, M.; Kim, P.M.; Newman, E.A.; Snyder, S.H.; Zahs, K.R.; Miller, R.F. D-serine and serine racemase are present in the vertebrate retina and contribute to the physiological activation of NMDA receptors (2003), Proc. Natl. Acad. Sci. USA, 100, 6789-6794.
[Dun 2007b] Dun, Y.; Duplantier, J.; Roon, P.; Martin, P.M.; Ganapathy, V.; Smith, S.B. Serine racemase expression and D-serine content are developmentally regulated in neuronal ganglion cells of the retina (2007), J. Neurochem., 104, 970-978.
[Labrie 2009] Labrie, V.; Fukumura, R.; Rastogi, A.; Fick, L.J.; Wang, W.; Boutros, P.C.; Kennedy, J.L.; Semeralul, M.O.; Lee, F.H.; Baker, G.B.; Belsham, D.D.; Barger, S.W.; Gondo, Y.; Wong, A.H.; Roder, J.C. Serine racemase is associated with schizophrenia susceptibility in humans and in a mouse model (2009), Hum. Mol. Genet., 18, 3227-3243.
[Wolosker 2012] Wolosker, H.; Mori, H. Serine racemase: an unconventional enzyme for an unconventional transmitter (2012), Amino Acids, 43, 1895-1904.
[Inoue 2014] Inoue, R.; Yoshihisa, Y.; Tojo, Y.; Okamura, C.; Yoshida, Y.; Kishimoto, J.; Luan, X.; Watanabe, M.; Mizuguchi, M.; Nabeshima, Y.; Hamase, K.; Matsunaga, K.; Shimizu, T.; Mori, H. Localization of serine racemase and its role in the skin (2014), J. Invest. Dermatol., 134, 1618-1626.
[Katane 2016] Katane, M.; Saitoh, Y.; Uchiyama, K.; Nakayama, K.; Saitoh, Y.; Miyamoto, T.; Sekine, M.; Uda, K.; Homma, H. Characterization of a homologue of mammalian serine racemase from Caenorhabditis elegans the enzyme is not critical for the metabolism of serine invivo (2016), Genes Cells, 21, 966-977 .
[Shrestha 2017] Shrestha, R.; Lockless, S.W.; Sorg, J.A. A Clostridium difficile alanine racemase affects spore germination and accommodates serine as a substrate (2017), J. Biol. Chem., 292, 10735-10742 .
[Kubota 2016] Kubota, T.; Shimamura, S.; Kobayashi, T.; Nunoura, T.; Deguchi, S. Distribution of eukaryotic serine racemases in the bacterial domain and characterization of a representative protein in Roseobacter litoralis Och 149 (2016), Microbiology, 162, 53-61 .